ZNF300: innate immunity interactions
Curated in InnateDB. Organism: Homo sapiens.

SPI1 interacts with ZNF300 (transcriptional regulation). chromatin immunoprecipitation assay, promyelocytic leukemia cell line, PMID 20471086